EC 2.7.1.40: pyruvate kinase (BRENDA) (part 4 of 17)
Reaction: ATP + pyruvate = ADP + phosphoenolpyruvate
Function in Homo sapiens: physiological function (PKM2 is recruited to gene enhancers of the AhR-target genes in an AhR-dependent manner and promotes AhR transactivation. Pyruvate kinase M2 (PKM2) and pyruvate dehydrogenase complex (PDC) regulate production of acetyl-CoA, which functions as an acetyl donor in diverse enzymatic reactions, including histone acetylation. PKM2, the E2 subunit of PDC and histone acetyltransferase p300 constitute a complex on chromatin with arylhydrocarbon receptor (AhR), a transcription factor associated with xenobiotic metabolism. All of these factors, also PKM2, are recruited to the enhancer of AhR-target genes, in an AhR-dependent manner. PKM2 contributes to enhancement of transcription of cytochrome P450 1A1 (CYP1A1), an AhR-target gene, acetylation at lysine 9 of histone H3 at the CYP1A1 enhancer. A local acetyl-CoA production system is proposed in which PKM2 and PDC locally supply acetyl-CoA to p300 from abundant PEP for histone acetylation at the gene enhancer. PKM2 sensitizes AhR-mediated detoxification in actively proliferating cells such as cancer and fetal cells) [Matsuda 2016]; metabolism (mode of cancer metabolism to potentially modulate the gene expression and sustain incessant proliferation by tweaking the chromatin topography, overview) [Verma 2019]; physiological function (pyruvate kinase enzyme catalyzes the last rate-limiting step of glycolysis converting phosphoenolpyruvate to pyruvate with the subsequent production of ATP. Pyruvate kinase M2 (PKM2) is an oncofetal isoform generated as a result of alternative splicing of the PKM mRNA transcript exhibit low basal activity and thus is a key player in regulating the glycolytic flux contributing to cancer progression. It results in the build-up of glycolytic intermediates which are directed towards the biosynthetic processes. PKM2 mediates metabolic reshuffling and is ubiquitously upregulated in several cancer types. The non-metabolic function of PKM2 as key nuclear kinase and modulator of gene expression is instrumental in cancer progression and tumorigenesis. The non-canonical function of PKM2 is an epigenetic modulator. Enzyme PKM2 interacts with the reconstituted mononucleosome complex through histone H3 and possibly obstructs the access to DNA binding factors. The interaction negatively impacts the ATP-dependent remodeling activity of chromodomain helicase DNA binding protein-7 (Chd7). Chd7 remodeling activity is required to ameliorate DNA damage and is crucial to genome stability. PKM2 blocks the Chd7 mediated sliding of nucleosome. It can be conjectured that stalling Chd7 may lead to impaired DNA damage and increased genomic instability. PKM2 negatively regulates nucleosome repositioning in chromatin and may exacerbate cancer by altering the nucleosome architecture, mechanism, overview. The nucleosome digestion activity of the PKM2-nucleosome complex is remarkably impaired as can be inferred from the digestion profile. Pyruvate kinase M2 can potentially disrupt the ChD7-mediated remodeling of nucleosome) [Verma 2019]
Expression in Homo sapiens: down-regulated (complete absence of M2-pyruvate kinase expression in benign pancreatic ductal epithelium and pancreaticobiliary and duodenal neoplasia) [Aloysius 2009]; up-regulated (patients with colorectal adenocarcinoma have the highest median faecal tumour M2-PK level) [Koss 2008]; up-regulated (pyruvate kinase activities are increased by 52.4% in nerve growth factor treatment compared to the cells cultured by horse serum media) [Kim 2008]; down-regulated (in tongue squamous cell carcinoma cell lines, PKM2 expression is reduced in response to miR-133a and miR-133b precursors transfection) [Wong 2008]; up-regulated (PKM2 is overexpressed in tongue squamous cell carcinoma cells and is associated with the downregulation of miR-133a and miR-133b) [Wong 2008]; down-regulated (PK-M2 is down-regulates in HTOXAR-3 cells, there is a negative correlation between oxaliplatin resistance and PK-M2 mRNA levels) [Martinez-Balibrea 2009]; up-regulated (oxaliplatin exposure in both HT-29 and HTOXAR-3 cells leads to PK-M2 mRNA up-regulation) [Martinez-Balibrea 2009]; down-regulated (two patients with transfusion-dependent anemia reveal red blood cell pyruvate kinase to be 33% and 41% of the mean normal value) [Titapiwatanakun 2008]; up-regulated (HIF-1alpha induces an increased transcription of the pyruvate kinase M gene.. Induction of M2-PK expression by hypermethylated secreted frizzled related protein and mutated adenomatous polyposis coli protein, APC, overview) [Mazurek 2012]; up-regulated (in children, pyruvate kinase (PK) activity increases significantly in dental plaque corresponding with the caries progression. Streptococcus mutans (MS) and its biotype I are the strains most frequently found in dental plaque of young children. The correlation between the level of Streptococcus mutans in dental plaque and PK activity is both statistically significant and positive) [Krzysciak 2017]
Localisation in Homo sapiens: cytosol [Kahn 1982, Dharmarajan 2008, Diaz-Jullien 2011, Mazurek 2012, Chaneton 2012]; nucleus [Stetak 2007]; nucleus (overexpression of PIAS3 leads to nuclear localization of M2-PK and the co-localization of this enzyme with PIAS3 in the nucleus) [Spoden 2009b]; nuclear translocation of M2-PK by the somatostatin analogue TT232, H2O2 or UV light [Mazurek 2012]; nucleus (PKM2, PDC-E2, and p300 constitute a complex with AhR on chromatin. PKM2 is recruited to gene enhancers of the AhR-target genes in an AhR-dependent manner) [Matsuda 2016]
Source tissue in Homo sapiens: erythrocyte [Staal 1975, Kahn 1982, Meza 2007, Narli 2005, Ogasawara 2008, Yavarian 2008, Kedar 2009, van Wijk 2009, Akhtar 2009, Ayi 2009, Meza 2009, Ayi 2008, Titapiwatanakun 2008, van Oirschot 2014]; liver [Kahn 1982, Fenton 2009a, Fenton 2009b, Holyoak 2013, McFarlane 2019]; breast (activity in tumor tissue is higher than in normal tissue) [Yilmaz 2003]; blood plasma [Dombrauckas 2005]; blood [Kumar 2007, Meza 2007, Ervens 2008]; colorectal cancer cell [Kumar 2007]; esophageal cancer cell [Kumar 2007]; gastrointestinal cancer cell [Kumar 2007]; pancreatic cancer cell [Kumar 2007]; plasma [Kumar 2007]; fibroblast (vultured skin fibroblast) [Iori 2008]; MCF-7 cell [Shimada 2008, Siwko 2007, Ning 2018]; U2-OS cell [Spoden 2008]; HCC-827 cell [Vander Heiden 2010]; cancer cells universally express the M2 isoform of pyruvate kinase [Vander Heiden 2010]; NCI-H1299 cell [Vander Heiden 2010, Christofk 2008a, Li 2018, Ning 2018]; complete lack of M2-PK expression in benign pancreatic ducts, premalignant lesions and cancer [Aloysius 2009]; pancreas (benign non-ductal tissue in chronic pancreatitis and normal pancreas show variable expression of M2-PK) [Aloysius 2009]; serum [Finkenstedt 2009, Meza 2009]; feces [Koss 2008, Johnson 2009]; HMC-1 cell [Kim 2008]; mast cell [Kim 2008]; squamous cell carcinoma cell (squamous cell carcinoma of tongue) [Wong 2008]; WI-38 cell [Spoden 2009b]; oral squamous cell carcinoma cell [Ervens 2008]; HT-29 cell [Martinez-Balibrea 2009, Chaneton 2012]; HTOXAR-3 cell [Martinez-Balibrea 2009]; erythroid cell [Meza 2009]; leukocyte [Meza 2009]; reticulocyte [Meza 2009]; A-549 cell [Christofk 2008a]; HEK-293 cell [Christofk 2008a]; A-549 cell (isoform pyruvate kinase M2) [Christofk 2008b]; HEK-293T cell (isoform pyruvate kinase M2) [Christofk 2008b]; HeLa cell (isoform pyruvate kinase M2) [Christofk 2008b]; MCF-10A cell (isoform pyruvate kinase M2) [Christofk 2008b]; muscle (isoform pyruvate kinase M1) [Christofk 2008b]; NCI-H1299 cell (isoform pyruvate kinase M2) [Christofk 2008b]; liver (liver-specific isozyme hL-PYK) [Alontaga 2011]; B-lymphocyte (M2-type isoenzyme) [Diaz-Jullien 2011]; NC-37 cell (a lymphoblastoid cell line) [Diaz-Jullien 2011]; adipocyte (expression of M2-type pyruvate kinase isoenzyme) [Mazurek 2012]; embryo (expression of M2-type pyruvate kinase isoenzyme) [Mazurek 2012]; Henles loop (expression of M2-type pyruvate kinase isoenzyme) [Mazurek 2012]; lung (expression of M2-type pyruvate kinase isoenzyme) [Mazurek 2012]
Source tissue in Homo sapiens: M2-type pyruvate kinase isoenzyme is expressed in different differentiated cells and tissues as well as in all proliferating cells. Increase of tumor M2-PK in plasma of patients with renal cell carcinoma, melanoma, lung, breast, cervical, ovarian, oesopharyngeal, gastric, pancreatic and colorectal cancer as well as in pleural fluid of patients with chest malignancies which correlates with tumor stages [Mazurek 2012]; pancreatic islet (expression of M2-type pyruvate kinase isoenzyme) [Mazurek 2012]; renal medulla (expression of M2-type pyruvate kinase isoenzyme) [Mazurek 2012]; renal tubule (distal, expression of M2-type pyruvate kinase isoenzyme) [Mazurek 2012]; retina (expression of M2-type pyruvate kinase isoenzyme) [Mazurek 2012]; while the M1 isoform is a highly active enzyme, the alternatively spliced M2 variant is considerably less active and expressed in tumors [Walsh 2011]; prevalence of PKM2 in cancer cells relative to the prevalence of PKM1 in many norma cells [Yacovan 2012]; HeLa cell (Hela cells express PKM2 but not PKM1 or PKL) [Chen 2012]; liver (isozyme PKL) [Chen 2012]; isozyme PKM1 is expressed in most adult tissues [Chen 2012]; HCT-116 cell [Chaneton 2012, Ning 2017, Li 2018, Ning 2018]; predominant isoform of pyruvate kinase in cancer cells is PKM2 [Chaneton 2012]; NCI-H1299 cell (transfected with PKM-1 or PKM-2) [Ye 2012]; embryo (M2 isoform (PKM2) is exclusively expressed in embryonic and adult dividing/tumor cells) [Gupta 2010]; M2 isoform (PKM2) is exclusively expressed in embryonic and adult dividing/tumor cells [Gupta 2010]; HeLa cell [Adem 2016, He 2016, Ning 2017, Li 2018, Ning 2018]; T-98G cell [Gao 2013]; HEK-293T cell [He 2016]; Hep-G2 cell [Chen 2015]; hepatocellular carcinoma cell [Chen 2015]; Huh-7 cell [Chen 2015]; carcinoma cell (prevalence of dimeric PKM2 in cancer) [Yan 2016]; skeletal muscle (M (muscle)-type isozyme) [Murakami 2017]; carcinoma cell [Li 2018, Nandi 2020, Kumar 2020]; HELF cell [Li 2018]; PC-3 cell [Li 2018]; muscle [Gehrig 2017]; skeletal muscle [Nandi 2020]; B-16 cell [Ning 2018]; HeLa-S3 cell [Matsuda 2016]
Post-translational modification in Homo sapiens: phosphoprotein (M2 pyruvate kinase is a substrate of delta protein kinase C. delta Protein kinase C activation in vitro or in cells does not appear to alter the enzyme activity or polymerization of M2 pyruvate kinase) [Siwko 2007]; sumoylation (PIAS3 slightly enhances M2-PK sumoylation) [Spoden 2009b]; phosphoprotein (the phosphorylated N-terminus does not interact with the main body of the protein or does so with a very low binding energy) [Holyoak 2013]; phosphoprotein (phosphorylation of serine and threonine residues is, besides being essential for isozyme M2 catalytic activity, induces a trimeric association of the ProTalpha kinase. This association can be shifted to a tetrameric form by fructose 1,6-bisphosphate, which results in a decrease in ProTalphaK activity) [Diaz-Jullien 2011]; phosphoprotein (IgE receptor FcepsilonRI rapid phosphorylation of tyrosine residues in M2-PK leads to its inhibition and initiation of mast cell degranulation) [Mazurek 2012]; phosphoprotein (isozyme PKM2can be phosphorylated at Y105 by tyrosine kinases in cancer cells. The PKM2 conformational change caused by phosphorylation leads to FBP release and conversion of the enzyme from the tetramer to the less active dimer form) [Ye 2012]; phosphoprotein (phosphorylation at Ser residues by A-Raf, a Raf kinase isozyme or by PKC delta protein kinase C isozyme, phosphorylation at Y105 by fibroblast growth factor receptor-1, break point cluster region-ABL fusion Tyr kinase, ETV6-neurotrophic Tyr kinase receptor-3, and JAK-2 mutant V617F. Fibroblast growth factor receptor-dependent phosphorylation of iozyme PKM2 at Y105 causes its dimerization by the release of fructose 1,6-bisphosphate leading to Warburg effect) [Gupta 2010]; phosphoprotein [Gao 2013]
Variants in Homo sapiens: R510Q (similar kinetics as wild type, but dramatically decreased stability toward heat, more susceptible to ATP inhibition) [Wang 2001]; A137T (increased instability, increased sensitivity to the allosteric inhibitor/product) [Pendergrass 2006]; G332S (mutation alters catalysis and/or protein stability) [Pendergrass 2006]; G364D (mutation alters catalysis and/or protein stability) [Pendergrass 2006]; G390N (mutation alters catalysis and/or protein stability) [Pendergrass 2006]; R479H (mutation does not alter regulation by the activator) [Pendergrass 2006]; R504L (extreme instability) [Pendergrass 2006]; R510Q (increased instability, increased sensitivity to the allosteric inhibitor/product) [Pendergrass 2006]; R532W (loss of allosteric response to the normal activator) [Pendergrass 2006]; T384M (mutation alters catalysis and/or protein stability) [Pendergrass 2006]; E117K (decreased activity) [Oria-Hernandez 2005]; contruction of stable transfectants of mouse SLC-3 cells with human pyruvate kinase cDNA. Expression of pyruvate kinase significantly decreases cells at the sub G0/G1 stage in an expression-level dependent manner. Pro-apoptotic genes such as Bad, Bnip3, and Bnip31, are down-regulated in the transfectants. Peroxiredoxin 1 and other antioxidant genes such as Cat, Txnrd1, and Glrx1 are also down-regulated [Aisaki 2007]; Y235A (site-directed mutagenesis) [Dharmarajan 2008]; Y235F (site-directed mutagenesis) [Dharmarajan 2008]; Y235S (site-directed mutagenesis) [Dharmarajan 2008]; specific downregulation of M2-type pyruvate kinase by shRNA inhibits the replication of hepatitis C virus in hepatitis C virus replicon 9B cells [Wu 2008]; overexpression of promyelocytic leukemia tumor suppressor protein mutant PML-2KA in the cytoplasm suppresses M2-type pyruvate kinase activity and the accumulation of lactate. PML-2KA suppresses the activity of the high-affinity terameric form of M2-type pyruvate kinase, but not of the low-affinity dimeric form [Shimada 2008]; S12D (the introduction of S12D mutation mimics the effects of phosphorylation) [Fenton 2009b]; S12E (the introduction of S12E mutation mimics the effects of phosphorylation) [Fenton 2009b]; G1168A and G1529A mutations at exon 11, as well as mutations C1492T, C1456T, G1291A, C1594T, G787A, G994A, and G1010C are associated with pyruvate kinase deficiency in south Iranian population [Yavarian 2008]; A394S/R479H (the mutation is associated with pyruvate kinase deficiency) [Kedar 2009]
Variants in Homo sapiens: D331G (the mutation is associated with pyruvate kinase deficiency) [Kedar 2009]; D331G/R479H (the mutation is associated with pyruvate kinase deficiency) [Kedar 2009]; D331G/R486W (the mutation is associated with pyruvate kinase deficiency) [Kedar 2009]; D397V/R486W (the mutation is associated with pyruvate kinase deficiency) [Kedar 2009]; E407G (the mutation is associated with pyruvate kinase deficiency) [Kedar 2009]; G358R/E407K (the mutation is associated with pyruvate kinase deficiency) [Kedar 2009]; L167M/D331G (the mutation is associated with pyruvate kinase deficiency) [Kedar 2009]; R479H (the mutation is associated with pyruvate kinase deficiency) [Kedar 2009]; R479H/R486W (the mutation is associated with pyruvate kinase deficiency) [Kedar 2009]; R486W (the mutation is associated with pyruvate kinase deficiency) [Kedar 2009]; V320M/G406R (the mutation is associated with pyruvate kinase deficiency) [Kedar 2009]; A154T (the mutation is associated with pyruvate kinase deficiency) [van Wijk 2009]; Arg488X (the mutation is associated with pyruvate kinase deficiency) [van Wijk 2009]; G111R (the mutation is associated with pyruvate kinase deficiency) [van Wijk 2009]; G165V (the mutation is associated with pyruvate kinase deficiency) [van Wijk 2009]; G358E (the mutation is associated with pyruvate kinase deficiency) [van Wijk 2009]; I310N (the mutation is associated with pyruvate kinase deficiency) [van Wijk 2009]; I90N (the mutation is associated with pyruvate kinase deficiency) [van Wijk 2009]; L272V (the mutation is associated with pyruvate kinase deficiency) [van Wijk 2009]; L374P (the mutation is associated with pyruvate kinase deficiency) [van Wijk 2009]; L73P (the mutation is associated with pyruvate kinase deficiency) [van Wijk 2009]; R163L (the mutation is associated with pyruvate kinase deficiency) [van Wijk 2009]; R40W (the mutation is associated with pyruvate kinase deficiency) [van Wijk 2009]; V320L (the mutation is associated with pyruvate kinase deficiency) [van Wijk 2009]; H391Y (pyruvate kinase M2 isozyme missense mutation found in cells from Bloom syndrome patients prone to develop cancer, the mutant protein maintains its homotetrameric structure, similar to the wild type protein, but shows a loss of activity of 20%, the mutant shows a 6fold increase in affinity for phosphoenolpyruvate and behaves like a non-allosteric protein with compromised cooperative binding) [Akhtar 2009]; K422R (pyruvate kinase M2 isozyme missense mutation found in cells from Bloom syndrome patients prone to develop cancer, the mutant protein maintains its homotetrameric structure, similar to the wild type protein, but shows a loss of activity of 75%, the affinity for phosphoenolpyruvate is lost significantly in K422R) [Akhtar 2009]
Variants in Homo sapiens: K433E (the point mutant of PKM2 lacks phosphotyrosine peptide -binding ability) [Christofk 2008a]; H476L (site-directed mutagenesis) [Alontaga 2011]; C436A (site-directed mutagenesis, the mutant shows decreased affinity for phosphoenolpyruvate compared to the wild-type enzyme) [Holyoak 2013]; C436D (site-directed mutagenesis, the mutant shows decreased affinity for phosphoenolpyruvate compared to the wild-type enzyme) [Holyoak 2013]; C436H (site-directed mutagenesis, the mutant shows decreased affinity for phosphoenolpyruvate compared to the wild-type enzyme) [Holyoak 2013]; C436M (site-directed mutagenesis, crystal structure analysis, the mutant of L-PYK is the only residue 436 mutation that strengthens PEP affinity, revealing that the methionine substitution results in the ordering of several N-terminal residues that have not been ordered in previous structures) [Holyoak 2013]; C436N (site-directed mutagenesis, the mutant shows decreased affinity for phosphoenolpyruvate compared to the wild-type enzyme) [Holyoak 2013]; C436S (site-directed mutagenesis, the mutant shows decreased affinity for phosphoenolpyruvate compared to the wild-type enzyme) [Holyoak 2013]; C436T (site-directed mutagenesis, the mutant shows decreased affinity for phosphoenolpyruvate compared to the wild-type enzyme) [Holyoak 2013]; F24A (site-directed mutagenesis, the mutant shows decreased affinity for phosphoenolpyruvate compared to the wild-type enzyme) [Holyoak 2013]; L16A (site-directed mutagenesis, the mutant shows decreased affinity for phosphoenolpyruvate compared to the wild-type enzyme) [Holyoak 2013]; L20A (site-directed mutagenesis, the mutant shows decreased affinity for phosphoenolpyruvate compared to the wild-type enzyme) [Holyoak 2013]; Q18A (site-directed mutagenesis, the mutant shows strengthened phosphoenolpyruvate affinity compared to the wild-type enzyme) [Holyoak 2013]; S12A (site-directed mutagenesis, the mutant shows strengthened phosphoenolpyruvate affinity compared to the wild-type enzyme) [Holyoak 2013]; S12D (site-directed mutagenesis, the S12D mutation mimics the effect of phosphorylation on L-PYK function, crystal structure analysis, overview) [Holyoak 2013]; T22A (site-directed mutagenesis, the mutant shows strengthened phosphoenolpyruvate affinity compared to the wild-type enzyme) [Holyoak 2013]; H464A (site-directed mutagenesis of isozyme PKM2, the mutant shows no binding of and activation by serine) [Chaneton 2012]; construction of HCT116 cells silenced in both muscle isozymes PKM1 and PKM2, increased metabolic flux into the serine and glycine biosynthetic pathway in cells with reduced pyruvate kinase activity, serine and glycine deprivation decreases PKM2 activity in cells also influencing the glucose metabolism, overview [Chaneton 2012]

References:
[Staal 1975] Staal, G.E.J.; Koster, J.F.; Veeger, C. Human erythrocyte pyruvate kinase (1975), Methods Enzymol., 42C, 182-186.
[Kahn 1982] Kahn, A.; Marie, J. Pyruvate kinases from human erythrocytes and liver (1982), Methods Enzymol., 90, 131-140.
[Wang 2001] Wang, C.; Chiarelli, L.R.; Bianchi, P.; Abraham, D.J.; Galizzi, A.; Mattevi, A.; Zanella, A.; Valentini, G. Human erythrocyte pyruvate kinase: characterization of the recombinant enzyme and a mutant form (R510Q) causing nonspherocytic hemolytic anemia (2001), Blood, 98, 3113-3120.
[Yilmaz 2003] Yilmaz, S.; Ozan, S.; Ozercan, I.H. Comparison of pyruvate kinase variants from breast tumor and normal breast (2003), Arch. Med. Res., 34, 315-324.
[Dombrauckas 2005] Dombrauckas, J.D.; Santarsiero, B.D.; Mesecar, A.D. Structural basis for tumor pyruvate kinase M2 allosteric regulation and catalysis (2005), Biochemistry, 44, 9417-9429.
[Stetak 2007] Stetak, A.; Veress, R.; Ovadi, J.; Csermely, P.; Keri, G.; Ullrich, A. Nuclear translocation of the tumor marker pyruvate kinase M2 induces programmed cell death (2007), Cancer Res., 67, 1602-1608.
[Kumar 2007] Kumar, Y.; Tapuria, N.; Kirmani, N.; Davidson, B.R. Tumour M2-pyruvate kinase: a gastrointestinal cancer marker (2007), Eur. J. Gastroenterol. Hepatol., 19, 265-276.
[Meza 2007] Meza, N.W.; Quintana-Bustamante, O.; Puyet, A.; Rio, P.; Navarro, S.; Diez, A.; Bueren, J.A.; Bautista, J.M.; Segovia, J.C. In vitro and in vivo expression of human erythrocyte pyruvate kinase in erythroid cells: a gene therapy approach (2007), Hum. Gene Ther., 18, 502-514.
[Pendergrass 2006] Pendergrass, D.C.; Williams, R.; Blair, J.B.; Fenton, A.W. Mining for allosteric information: natural mutations and positional sequence conservation in pyruvate kinase (2006), IUBMB Life, 58, 31-38.
[Oria-Hernandez 2005] Oria-Hernandez, J.; Cabrera, N.; Perez-Montfort, R.; Ramirez-Silva, L. Pyruvate kinase revisited: the activating effect of K+ (2005), J. Biol. Chem., 280, 37924-37929.
[Narli 2005] Narli, N.; Satar, M.; Kayrin, L.; Yapicioglu, H.; Oezlue, F.; Budgayci, R. The activity and kinetics of pyruvate kinase in hypoxic newborns (2005), Pediatr. Hematol. Oncol., 22, 567-573.
[Iori 2008] Iori, E.; Millioni, R.; Puricelli, L.; Arrigoni, G.; Lenzini, L.; Trevisan, R.; James, P.; Rossi, G.P.; Pinna, L.A.; Tessari, P. Glycolytic enzyme expression and pyruvate kinase activity in cultured fibroblasts from type 1 diabetic patients with and without nephropathy (2008), Biochim. Biophys. Acta, 1782, 627-633.
[Ogasawara 2008] Ogasawara, Y.; Funakoshi, M.; Ishii, K. Pyruvate kinase is protected by glutathione-dependent redox balance in human red blood cells exposed to reactive oxygen species (2008), Biol. Pharm. Bull., 31, 1875-1881.
[Aisaki 2007] Aisaki, K.; Aizawa, S.; Fujii, H.; Kanno, J.; Kanno, H. Glycolytic inhibition by mutation of pyruvate kinase gene increases oxidative stress and causes apoptosis of a pyruvate kinase deficient cell line (2007), Exp. Hematol., 35, 1190-1200.
[Dharmarajan 2008] Dharmarajan, L.; Case, C.L.; Dunten, P.; Mukhopadhyay, B. Tyr235 of human cytosolic phosphoenolpyruvate carboxykinase influences catalysis through an anion-quadrupole interaction with phosphoenolpyruvate carboxylate (2008), FEBS J., 275, 5810-5819.
[Wu 2008] Wu, X.; Zhou, Y.; Zhang, K.; Liu, Q.; Guo, D. Isoform-specific interaction of pyruvate kinase with hepatitis C virus NS5B (2008), FEBS Lett., 582, 2155-2160.
[Shimada 2008] Shimada, N.; Shinagawa, T.; Ishii, S. Modulation of M2-type pyruvate kinase activity by the cytoplasmic PML tumor suppressor protein (2008), Genes Cells, 13, 245-254.
[Siwko 2007] Siwko, S.; Mochly-Rosen, D. Use of a novel method to find substrates of protein kinase C delta identifies M2 pyruvate kinase (2007), Int. J. Biochem. Cell Biol., 39, 978-987.
[Spoden 2008] Spoden, G.A.; Mazurek, S.; Morandell, D.; Bacher, N.; Ausserlechner, M.J.; Jansen-Duerr, P.; Eigenbrodt, E.; Zwerschke, W. Isotype-specific inhibitors of the glycolytic key regulator pyruvate kinase subtype M2 moderately decelerate tumor cell proliferation (2008), Int. J. Cancer, 123, 312-321.
[Fenton 2009a] Fenton, A.W.; Hutchinson, M. The pH dependence of the allosteric response of human liver pyruvate kinase to fructose-1,6-bisphosphate, ATP, and alanine (2009), Arch. Biochem. Biophys., 484, 16-23.
[Vander Heiden 2010] Vander Heiden, M.G.; Christofk, H.R.; Schuman, E.; Subtelny, A.O.; Sharfi, H.; Harlow, E.E.; Xian, J.; Cantley, L.C. Identification of small molecule inhibitors of pyruvate kinase M2 (2010), Biochem. Pharmacol., 79, 1118-1124.
[Fenton 2009b] Fenton, A.W.; Tang, Q. An activating interaction between the unphosphorylated N-terminus of human liver pyruvate kinase and the main body of the protein is interrupted by phosphorylation (2009), Biochemistry, 48, 3816-3818.
[Yavarian 2008] Yavarian, M.; Karimi, M.; Shahriary, M.; Afrasiabi, A. Prevalence of pyruvate kinase deficiency among the south Iranian population: Quantitative assay and molecular analysis (2008), Blood Cells Mol. Dis., 40, 308-311.
[Aloysius 2009] Aloysius, M.M.; Zaitoun, A.M.; Bates, T.E.; Albasri, A.; Ilyas, M.; Rowlands, B.J.; Lobo, D.N. Complete absence of M2-pyruvate kinase expression in benign pancreatic ductal epithelium and pancreaticobiliary and duodenal neoplasia (2009), BMC Cancer, 9, 327.
[Finkenstedt 2009] Finkenstedt, A.; Bianchi, P.; Theurl, I.; Vogel, W.; Witcher, D.R.; Wroblewski, V.J.; Murphy, A.T.; Zanella, A.; Zoller, H. Regulation of iron metabolism through GDF15 and hepcidin in pyruvate kinase deficiency (2009), Br. J. Haematol., 144, 789-793.
[Kedar 2009] Kedar, P.; Hamada, T.; Warang, P.; Nadkarni, A.; Shimizu, K.; Fujji, H.; Ghosh, K.; Kanno, H.; Colah, R. Spectrum of novel mutations in the human PKLR gene in pyruvate kinase-deficient Indian patients with heterogeneous clinical phenotypes (2009), Clin. Genet., 75, 157-162.
[Koss 2008] Koss, K.; Maxton, D.; Jankowski, J. Faecal dimeric M2 pyruvate kinase in colorectal cancer and polyps correlates with tumour staging and surgical intervention (2008), Colorectal Dis., 10, 244-248.
[Johnson 2009] Johnson, M.W.; Maestranzi, S.; Duffy, A.M.; Dewar, D.H.; Ciclitira, P.J.; Sherwood, R.A.; Nicholls, J.R. Faecal M2-pyruvate kinase: a novel, noninvasive marker of ileal pouch inflammation (2009), Eur. J. Gastroenterol. Hepatol., 21, 544-550.
[van Wijk 2009] van Wijk, R.; Huizinga, E.G.; van Wesel, A.C.; van Oirschot, B.A.; Hadders, M.A.; van Solinge, W.W. Fifteen novel mutations in PKLR associated with pyruvate kinase (PK) deficiency: structural implications of amino acid substitutions in PK (2009), Hum. Mutat., 30, 446-453.
[Kim 2008] Kim, J.Y.; Kim, D.Y.; Ro, J.Y. Granule formation in NGF-cultured mast cells is associated with expressions of pyruvate kinase type M2 and annexin I proteins (2008), Int. Arch. Allergy Immunol., 146, 287-297.
[Wong 2008] Wong, T.S.; Liu, X.B.; Chung-Wai Ho, A.; Po-Wing Yuen, A.; Wai-Man Ng, R.; Ignace Wei, W. Identification of pyruvate kinase type M2 as potential oncoprotein in squamous cell carcinoma of tongue through microRNA profiling (2008), Int. J. Cancer, 123, 251-257.
[Akhtar 2009] Akhtar, K.; Gupta, V.; Koul, A.; Alam, N.; Bhat, R.; Bamezai, R.N. Differential behavior of missense mutations in the intersubunit contact domain of the human pyruvate kinase M2 isozyme (2009), J. Biol. Chem., 284, 11971-11981.
[Spoden 2009b] Spoden, G.A.; Morandell, D.; Ehehalt, D.; Fiedler, M.; Jansen-Duerr, P.; Hermann, M.; Zwerschke, W. The SUMO-E3 ligase PIAS3 targets pyruvate kinase M2 (2009), J. Cell. Biochem., 107, 293-302.
[Ervens 2008] Ervens, J.; Fuchs, H.; Niemann, V.T.; Hoffmeister, B. Pyruvate kinase isoenzyme M2 is not of diagnostic relevance as a marker for oral cancer (2008), J. Craniomaxillofac. Surg., 36, 89-94.
[Ayi 2009] Ayi, K.; Liles, W.C.; Gros, P.; Kain, K.C. Adenosine triphosphate depletion of erythrocytes simulates the phenotype associated with pyruvate kinase deficiency and confers protection against Plasmodium falciparum in vitro (2009), J. Infect. Dis., 200, 1289-1299.
[Martinez-Balibrea 2009] Martinez-Balibrea, E.; Plasencia, C.; Gines, A.; Martinez-Cardus, A.; Musulen, E.; Aguilera, R.; Manzano, J.L.; Neamati, N.; Abad, A. A proteomic approach links decreased pyruvate kinase M2 expression to oxaliplatin resistance in patients with colorectal cancer and in human cell lines (2009), Mol. Cancer Ther., 8, 771-778.
[Meza 2009] Meza, N.W.; Alonso-Ferrero, M.E.; Navarro, S.; Quintana-Bustamante, O.; Valeri, A.; Garcia-Gomez, M.; Bueren, J.A.; Bautista, J.M.; Segovia, J.C. Rescue of pyruvate kinase deficiency in mice by gene therapy using the human isoenzyme (2009), Mol. Ther., 17, 2000-2009.
[Ayi 2008] Ayi, K.; Min-Oo, G.; Serghides, L.; Crockett, M.; Kirby-Allen, M.; Quirt, I.; Gros, P.; Kain, K.C. Pyruvate kinase deficiency and malaria (2008), N. Engl. J. Med., 358, 1805-1810.
[Christofk 2008a] Christofk, H.R.; Vander Heiden, M.G.; Wu, N.; Asara, J.M.; Cantley, L.C. Pyruvate kinase M2 is a phosphotyrosine-binding protein (2008), Nature, 452, 181-186.
[Christofk 2008b] Christofk, H.R.; Vander Heiden, M.G.; Harris, M.H.; Ramanathan, A.; Gerszten, R.E.; Wei, R.; Fleming, M.D.; Schreiber, S.L.; Cantley, L.C. The M2 splice isoform of pyruvate kinase is important for cancer metabolism and tumour growth (2008), Nature, 452, 230-233.
[Titapiwatanakun 2008] Titapiwatanakun, R.; Hoyer, J.D.; Crain, K.; Arndt, C.A. Relative red blood cell enzyme levels as a clue to the diagnosis of pyruvate kinase deficiency (2008), Pediatr. Blood Cancer, 51, 819-821.
[Alontaga 2011] Alontaga, A.Y.; Fenton, A.W. Effector analogues detect varied allosteric roles for conserved protein-effector interactions in pyruvate kinase isozymes (2011), Biochemistry, 50, 1934-1939.
[Holyoak 2013] Holyoak, T.; Zhang, B.; Deng, J.; Tang, Q.; Prasannan, C.B.; Fenton, A.W. Energetic coupling between an oxidizable cysteine and the phosphorylatable N-terminus of human liver pyruvate kinase (2013), Biochemistry, 52, 466-476.
[Diaz-Jullien 2011] Diaz-Jullien, C.; Moreira, D.; Sarandeses, C.S.; Covelo, G.; Barbeito, P.; Freire, M. The M2-type isoenzyme of pyruvate kinase phosphorylates prothymosin alpha in proliferating lymphocytes (2011), Biochim. Biophys. Acta, 1814, 355-365.
[Mazurek 2012] Mazurek, S. Pyruvate kinase M2: A key enzyme of the tumor metabolome and its medical relevance (2012), Biomed. Res., 23, 133-142.
[Walsh 2011] Walsh, M.J.; Brimacombe, K.R.; Veith, H.; Bougie, J.M.; Daniel, T.; Leister, W.; Cantley, L.C.; Israelsen, W.J.; Vander Heiden, M.G.; Shen, M.; Auld, D.S.; Thomas, C.J.; Boxer, M.B. 2-Oxo-N-aryl-1,2,3,4-tetrahydroquinoline-6-sulfonamides as activators of the tumor cell specific M2 isoform of pyruvate kinase (2011), Bioorg. Med. Chem. Lett., 21, 6322-6327.
[Yacovan 2012] Yacovan, A.; Ozeri, R.; Kehat, T.; Mirilashvili, S.; Sherman, D.; Aizikovich, A.; Shitrit, A.; Ben-Zeev, E.; Schutz, N.; Bohana-Kashtan, O.; Konson, A.; Behar, V.; Becker, O.M. 1-(sulfonyl)-5-(arylsulfonyl)indoline as activators of the tumor cell specific M2 isoform of pyruvate kinase (2012), Bioorg. Med. Chem. Lett., 22, 6460-6468.
[Chen 2012] Chen, J.; Jiang, Z.; Wang, B.; Wang, Y.; Hu, X. Vitamin K3 and K5 are inhibitors of tumor pyruvate kinase M2 (2012), Cancer Lett., 316, 204-210.
[Chaneton 2012] Chaneton, B.; Hillmann, P.; Zheng, L.; Martin, A.C.; Maddocks, O.D.; Chokkathukalam, A.; Coyle, J.E.; Jankevics, A.; Holding, F.P.; Vousden, K.H.; Frezza, C.; OReilly, M.; Gottlieb, E. Serine is a natural ligand and allosteric activator of pyruvate kinase M2 (2012), Nature, 491, 458-462.
[Ye 2012] Ye, J.; Mancuso, A.; Tong, X.; Ward, P.S.; Fan, J.; Rabinowitz, J.D.; Thompson, C.B. Pyruvate kinase M2 promotes de novo serine synthesis to sustain mTORC1 activity and cell proliferation (2012), Proc. Natl. Acad. Sci. USA, 109, 6904-6909.
[Gupta 2010] Gupta, V.; Bamezai, R.N. Human pyruvate kinase M2: a multifunctional protein (2010), Protein Sci., 19, 2031-2044.
[van Oirschot 2014] van Oirschot, B.A.; Francois, J.J.; van Solinge, W.W.; van Wesel, A.C.; Rijksen, G.; van Amstel, H.K.; van Wijk, R. Novel type of red blood cell pyruvate kinase hyperactivity predicts a remote regulatory locus involved in PKLR gene expression (2014), Am. J. Hematol., 89, 380-384.
[Adem 2016] Adem, S.; Aslan, A.; Ahmed, I.; Krohn, K.; Guler, C.; Comakl?, V.; Demirdag, R.; Kuzu, M. Inhibitory and Activating Effects of Some Flavonoid Derivatives on Human Pyruvate Kinase Isoenzyme M2 (2016), Arch. Pharm., 349, 132-136.
[Gao 2013] Gao, X.; Wang, H.; Yang, J.J.; Chen, J.; Jie, J.; Li, L.; Zhang, Y.; Liu, Z.R. Reciprocal regulation of protein kinase and pyruvate kinase activities of pyruvate kinase M2 by growth signals (2013), J. Biol. Chem., 288, 15971-15979.
[He 2016] He, C.L.; Bian, Y.Y.; Xue, Y.; Liu, Z.X.; Zhou, K.Q.; Yao, C.F.; Lin, Y.; Zou, H.F.; Luo, F.X.; Qu, Y.Y.; Zhao, J.Y.; Ye, M.L.; Zhao, S.M.; Xu, W. Pyruvate kinase M2 activates mTORC1 by phosphorylating AKT1S1 (2016), Sci. Rep., 6, 21524.
[Chen 2015] Chen, Y.L.; Song, J.J.; Chen, X.C.; Xu, W.; Zhi, Q.; Liu, Y.P.; Xu, H.Z.; Pan, J.S.; Ren, J.L.; Guleng, B. Mechanisms of pyruvate kinase M2 isoform inhibits cell motility in hepatocellular carcinoma cells (2015), World J. Gastroenterol., 21, 9093-9102.
[McFarlane 2019] McFarlane, J.S.; Ronnebaum, T.A.; Meneely, K.M.; Chilton, A.; Fenton, A.W.; Lamb, A.L. Changes in the allosteric site of human liver pyruvate kinase upon activator binding include the breakage of an intersubunit cation-Pi bond (2019), Acta Crystallogr. Sect. F, 75, 461-469 .
[Yan 2016] Yan, M.; Chakravarthy, S.; Tokuda, J.M.; Pollack, L.; Bowman, G.D.; Lee, Y.S. Succinyl-5-aminoimidazole-4-carboxamide-1-ribose 5-phosphate (SAICAR) activates pyruvate kinase isoform M2 (PKM2) in its dimeric form (2016), Biochemistry, 55, 4731-4736 .
[Murakami 2017] Murakami, K.; Yoshino, M. Zinc inhibition of pyruvate kinase of M-type isozyme (2017), Biometals, 30, 335-340 .
[Ning 2017] Ning, X.; Qi, H.; Li, R.; Li, Y.; Jin, Y.; McNutt, M.A.; Liu, J.; Yin, Y. Discovery of novel naphthoquinone derivatives as inhibitors of the tumor cell specific M2 isoform of pyruvate kinase (2017), Eur. J. Med. Chem., 138, 343-352 .
[Li 2018] Li, R.; Ning, X.; Zhou, S.; Lin, Z.; Wu, X.; Chen, H.; Bai, X.; Wang, X.; Ge, Z.; Li, R.; Yin, Y. Discovery and structure-activity relationship of novel 4-hydroxy-thiazolidine-2-thione derivatives as tumor cell specific pyruvate kinase M2 activators (2018), Eur. J. Med. Chem., 143, 48-65 .
[Gehrig 2017] Gehrig, S.; Macpherson, J.A.; Driscoll, P.C.; Symon, A.; Martin, S.R.; MacRae, J.I.; Kleinjung, J.; Fraternali, F.; Anastasiou, D. An engineered photoswitchable mammalian pyruvate kinase (2017), FEBS J., 284, 2955-2980 .
[Krzysciak 2017] Krzysciak, W.; Papie?, M.; Jurczak, A.; Koscielniak, D.; Vyhouskaya, P.; Zagorska-Swiezy, K.; Skalniak, A. Relationship between pyruvate kinase activity and cariogenic biofilm formation in Streptococcus mutans biotypes in caries patients (2017), Front. Microbiol., 8, 856 .
[Nandi 2020] Nandi, S.; Dey, M. Biochemical and structural insights into how amino acids regulate pyruvate kinase muscle isoform 2 (2020), J. Biol. Chem., 295, 5390-5403 .
[Ning 2018] Ning, X.; Qi, H.; Li, R.; Jin, Y.; McNutt, M.A.; Yin, Y. Synthesis and antitumor activity of novel 2,3-didithiocarbamate substituted naphthoquinones as inhibitors of pyruvate kinase M2 isoform (2018), J. Enzyme Inhib. Med. Chem., 33, 126-129 .
[Kumar 2020] Kumar, S.; Patel, A.K. Purification and characterization of prolyl hydroxylase 3/pyruvate kinase isoform 2 protein complex (2020), Mol. Biotechnol., 62, 111-118 .
[Matsuda 2016] Matsuda, S.; Adachi, J.; Ihara, M.; Tanuma, N.; Shima, H.; Kakizuka, A.; Ikura, M.; Ikura, T.; Matsuda, T. Nuclear pyruvate kinase M2 complex serves as a transcriptional coactivator of arylhydrocarbon receptor (2016), Nucleic Acids Res., 44, 636-647 .
[Verma 2019] Verma, K.; Patel, A. Pyruvate kinase M2 serves as blockade for nucleosome repositioning and abrogates Chd7 remodeling activity (2019), PLoS ONE, 14, e0211515 .